POLR2H
Organism: Homo sapiens

Complexes listed under this subunit:
1. POLR1C, POLR1G, POLR1A, POLR1D, POLR2E, POLR2H, POLR2K, POLR2F, POLR2L, POLR1E, POLR1B, POLR1H [PDB; PDB:8a43]
2. POLR1C, POLR1G, POLR1A, POLR1D, POLR2E, POLR2H, POLR2K, POLR2F, POLR2L, POLR1F, POLR1E, POLR1B, RRN3, POLR1H [PDB; PDB:7oba]
3. RNA Polymerase I: POLR1C, POLR1G, POLR1A, POLR1D, POLR1D, POLR2E, POLR2H, POLR2K, POLR2F, POLR2L, POLR1F, POLR1E, POLR1B, POLR1H [SIGNOR]
4. POLR3A, POLR1C, CRCP, POLR3D, POLR1D, POLR2E, POLR2H, POLR2K, POLR2F, POLR2L, POLR3C, POLR3F, POLR3E, POLR3B, POLR3K, POLR3H [PDB; PDB:7ast]
5. DNA-directed RNA polymerase I complex: POLR1C, POLR1A, POLR1D, POLR2E, POLR2H, POLR2K, POLR2F, POLR2L, TCOF1, POLR1F, POLR1E, POLR1B, POLR1H [Compleat; PMID 8334985]
6. POLR3A, POLR1C, POLR3G, CRCP, POLR3D, POLR1D, POLR2E, POLR2H, POLR2K, POLR2F, POLR2L, POLR3C, POLR3F, BRF2, POLR3E, POLR3B, POLR3K, POLR3H [PDB; PDB:9k38, PDB:9k39, PDB:9lkt, PDB:9k2g, PDB:9k36, PDB:9lxo]
7. DNA-directed RNA polymerase III complex: POLR3A, POLR1C, POLR3G, CRCP, POLR3D, POLR1D, POLR2E, POLR2B, POLR2H, POLR2K, POLR2F, POLR2L, POLR3GL, POLR3C, POLR3F, POLR3E, POLR3B, POLR3K, POLR3H [Compleat; PMID 10066472]
8. DNA-directed RNA polymerase III complex, POLR3GL variant: POLR3A, POLR1C, CRCP, POLR3D, POLR1D, POLR2E, POLR2H, POLR2K, POLR2F, POLR2L, POLR3GL, POLR3C, POLR3F, POLR3E, POLR3B, POLR3K, POLR3H [ComplexPortal; PMID 35133940, 14755292, 33558764]
9. DNA-directed RNA polymerase I complex: POLR1C, POLR1G, POLR1A, POLR1D, POLR2E, POLR2H, POLR2K, POLR2F, POLR2L, POLR1F, POLR1E, POLR1B, POLR1H [ComplexPortal, PDB; PMID 23150253, 14755292, 34887565; PDB:7OB9, PDB:7OBB, PDB:7ob9, PDB:7vba, PDB:7obb, PDB:7vbc, PDB:7vbb]
10. RNA Polymerase III: POLR3A, POLR1C, POLR3G, CRCP, POLR3D, POLR1D, POLR2E, POLR2H, POLR2K, POLR2F, POLR2L, POLR3C, POLR3F, POLR3E, POLR3B, POLR3K, POLR3H [ComplexPortal, PDB, SIGNOR; PMID 35133940, 14755292, 33558764; PDB:7a6h, PDB:7dn3, PDB:7ae1, PDB:7du2, PDB:7ae3, PDB:7d59, PDB:7aea, PDB:7fji]